Steroid biosynthesis in an organism that the file does not name
Subsystem of Published model iPP668, a genome-scale metabolic model of an organism that the file does not name. It holds 1 reaction.
The model file names no subsystems; reactions are grouped by the subsystem or pathway that their identifiers have in BiGG, VMH, KEGG or MetaCyc, so a group may be only a fragment of its pathway.

1. C s24 sterol reductase  endoplamic reticular (C24STRer), EC 1.3.1.71
   ergtetrol + h + nadph → ergst + nadp  (endoplasmic reticulum)